Organism: Homo sapiens
Category: Metabolite Pathway / Drug Action

Reactions:
1. PC(14:0/20:4(5Z,8Z,11Z,14Z)) + Water <=> LysoPC(14:0/0:0) + Arachidonic acid; catalyst: Cytosolic phospholipase A2 beta (PLA2G4B); EC 3.1.1.4; in Cytoplasm
2. Arachidonic acid + Oxygen + NADPH => Water + NADP + 20-Hydroxyeicosatetraenoic acid; catalyst: Leukotriene-B(4) omega-hydroxylase 2 (CYP4F3); in Endoplasmic Reticulum
3. Oxygen + Arachidonic acid => 12(S)-HPETE; catalyst: Arachidonate 12-lipoxygenase, 12S-type (ALOX12); in Cytoplasm
4. 12(S)-HPETE => 12(S)-HETE; spontaneous; in Endoplasmic Reticulum
5. 12(S)-HPETE => 12-KETE; spontaneous; in Endoplasmic Reticulum
6. Oxygen + Arachidonic acid => 15(S)-HPETE; catalyst: Arachidonate 15-lipoxygenase (ALOX15); in Cytoplasm
7. 15(S)-HPETE => 5,6-Epoxytetraene; spontaneous; in Endoplasmic Reticulum
8. 5,6-Epoxytetraene => Leukotriene A4; spontaneous; in Endoplasmic Reticulum
9. Water + Leukotriene A4 => Leukotriene B4; catalyst: Leukotriene A-4 hydrolase (LTA4H); EC 3.3.2.6; in Cytoplasm
10. Oxygen + NADPH + Leukotriene B4 => Water + 20-Hydroxy-leukotriene B4 + NADP; catalyst: Leukotriene-B(4) omega-hydroxylase 1 (CYP4F2); in Endoplasmic Reticulum Membrane
11. 20-Hydroxy-leukotriene B4 => 20-Carboxy-leukotriene B4; spontaneous; in Endoplasmic Reticulum
12. Leukotriene B4 => 12-Keto-leukotriene B4; spontaneous; in Endoplasmic Reticulum Membrane
13. Leukotriene A4 + Glutathione => Leukotriene C4; catalyst: Leukotriene C4 synthase (LTC4S); EC 4.4.1.20; in Endoplasmic Reticulum Membrane
14. Water + Leukotriene C4 => Leukotriene D4 + L-Glutamic acid; catalyst: Gamma-glutamyltranspeptidase 1 (GGT1); in Cytoplasm
15. 15(S)-HPETE + 2 Glutathione => Water + Oxidized glutathione + 15(S)-HETE; catalyst: Glutathione peroxidase 1 (GPX1); EC 1.11.1.9; in Cytoplasm
16. 15(S)-HPETE + Oxygen => Water + 15H-11,12-EETA; catalyst: Cytochrome P450 2C8 (CYP2C8); EC 1.14.14.1; in Endoplasmic Reticulum Membrane
17. Oxygen + 15H-11,12-EETA => Water + 11,12,15-THETA; catalyst: Cytochrome P450 2C8 (CYP2C8); EC 1.14.14.1; in Endoplasmic Reticulum Membrane
18. 15(S)-HPETE + Oxygen => Water + 11H-14,15-EETA; catalyst: Cytochrome P450 2C8 (CYP2C8); EC 1.14.14.1; in Endoplasmic Reticulum Membrane
19. Oxygen + 11H-14,15-EETA => Water + 11,14,15-THETA; catalyst: Cytochrome P450 2C8 (CYP2C8); EC 1.14.14.1; in Endoplasmic Reticulum Membrane
20. Oxygen + Arachidonic acid => 8(S)-HPETE; catalyst: Arachidonate 15-lipoxygenase B (ALOX15B); in Cytoplasm
21. 8(S)-HPETE => 8-HETE; spontaneous; in Endoplasmic Reticulum
22. Arachidonic acid + Oxygen => Water + 20-Hydroxyeicosatetraenoic acid; catalyst: Cytochrome P450 4F8 (CYP4F8) in Endoplasmic Reticulum, Cytochrome P450 2U1 (CYP2U1), Cytochrome P450 4A11 (CYP4A11); EC 1.14.15.3; in Endoplasmic Reticulum Membrane
23. Arachidonic acid => 8-Isoprostane; spontaneous; in Endoplasmic Reticulum
24. 8-Isoprostane => 2,3-Dinor-8iso prostaglandin F1α; spontaneous; in Endoplasmic Reticulum
25. 8-Isoprostane => 2,3-Dinor-8iso prostaglandin F2α; spontaneous; in Endoplasmic Reticulum
26. Oxygen + Arachidonic acid => Water + 5,6-Epoxy-8,11,14-eicosatrienoic acid; catalyst: Cytochrome P450 2B6 (CYP2B6); EC 1.14.13.-; in Endoplasmic Reticulum Membrane
27. Water + 5,6-Epoxy-8,11,14-eicosatrienoic acid => 5,6-DHET; catalyst: Epoxide hydratase 2 (EPHX2); in Cytoplasm
28. Oxygen + Arachidonic acid => Water + 8,9-Epoxyeicosatrienoic acid; catalyst: Cytochrome P450 2B6 (CYP2B6); EC 1.14.13.-; in Endoplasmic Reticulum Membrane
29. Water + 8,9-Epoxyeicosatrienoic acid => 8,9-DiHETrE; catalyst: Epoxide hydratase 2 (EPHX2); in Cytoplasm
30. Oxygen + Arachidonic acid => Water + 5-HPETE; catalyst: Arachidonate 5-lipoxygenase (ALOX5); EC 1.13.11.34; in Cytoplasm
31. 5-HPETE + 2 Glutathione => 5-HETE + Water + Oxidized glutathione; catalyst: Glutathione peroxidase 1 (GPX1); EC 1.11.1.9; in Cytoplasm
32. 5-HETE => 5-KETE; spontaneous; in Endoplasmic Reticulum
33. Oxygen + 5-HPETE => Water + Leukotriene A4; catalyst: Arachidonate 5-lipoxygenase (ALOX5); EC 1.13.11.34; in Cytoplasm
34. Oxygen + Arachidonic acid => 19(S)-HETE + Water; catalyst: Cytochrome P450 2U1 (CYP2U1), Cytochrome P450 2J2 (CYP2J2), Cytochrome P450 2E1 (CYP2E1); in Endoplasmic Reticulum Membrane
35. Oxygen + Arachidonic acid => 12(R)-HPETE; catalyst: Arachidonate 12-lipoxygenase, 12R-type (ALOX12B); EC 1.13.11.-; in Endoplasmic Reticulum Membrane
36. 12(R)-HPETE => 12(R)-HETE; spontaneous; in Endoplasmic Reticulum
37. Oxygen + Arachidonic acid => Water + 11,12-Epoxyeicosatrienoic acid; catalyst: Cytochrome P450 2B6 (CYP2B6); EC 1.14.13.-; in Endoplasmic Reticulum Membrane
38. 11,12-Epoxyeicosatrienoic acid + Water => 11,12-DiHETrE; catalyst: Epoxide hydratase 2 (EPHX2); in Cytoplasm
39. Oxygen + Arachidonic acid => Water + 16(R)-HETE; catalyst: Cytochrome P450 2C8 (CYP2C8); EC 1.14.14.1; in Endoplasmic Reticulum Membrane
40. Oxygen + Arachidonic acid => Water + 14,15-Epoxy-5,8,11-eicosatrienoic acid; catalyst: Cytochrome P450 2B6 (CYP2B6); EC 1.14.13.-; in Endoplasmic Reticulum Membrane
41. 14,15-Epoxy-5,8,11-eicosatrienoic acid + Water => 14,15-DiHETrE; catalyst: Epoxide hydratase 2 (EPHX2); in Cytoplasm
42. 2 Oxygen + Arachidonic acid => Prostaglandin G2; catalyst: Prostaglandin G/H synthase 2 (PTGS2), Prostaglandin G/H synthase 1 (PTGS1); EC 1.14.99.1; in Endoplasmic Reticulum Membrane
43. Prostaglandin G2 => Water + Prostaglandin H2; catalyst: Prostaglandin G/H synthase 2 (PTGS2), Prostaglandin G/H synthase 1 (PTGS1); EC 1.14.99.1; in Endoplasmic Reticulum Membrane
44. Prostaglandin H2 => Thromboxane A2; catalyst: Thromboxane-A synthase (TBXAS1); EC 5.3.99.5; in Endoplasmic Reticulum Membrane
45. Thromboxane A2 => Thromboxane B2; spontaneous; in Endoplasmic Reticulum
46. Thromboxane B2 => 11-Dehydro-thromboxane B2; spontaneous; in Endoplasmic Reticulum
47. Prostaglandin H2 => Prostaglandin I2; catalyst: Prostacyclin synthase (PTGIS); EC 5.3.99.4; in Endoplasmic Reticulum Membrane
48. Prostaglandin I2 => 6-Keto-prostaglandin F1a; spontaneous; in Endoplasmic Reticulum
49. 6-Keto-prostaglandin F1a => 6-Ketoprostaglandin E1; spontaneous; in Endoplasmic Reticulum
50. Prostaglandin H2 => Prostaglandin E2; catalyst: Prostaglandin E synthase (PTGES); EC 5.3.99.3; in Endoplasmic Reticulum Membrane
51. Prostaglandin E2 + NADPH => Prostaglandin F2a + NADP; catalyst: Carbonyl reductase [NADPH] 1 (CBR1); in Cytoplasm
52. Prostaglandin E2 => Prostaglandin A2; spontaneous; in Endoplasmic Reticulum
53. Prostaglandin A2 => Prostaglandin-c2; spontaneous; in Endoplasmic Reticulum
54. Prostaglandin-c2 => Prostaglandin B2; spontaneous; in Endoplasmic Reticulum
55. Prostaglandin H2 => Prostaglandin D2; catalyst: Prostaglandin-H2 D-isomerase (PTGDS); EC 5.3.99.2; in Cytoplasm
56. Prostaglandin D2 => Prostaglandin J2; spontaneous; in Endoplasmic Reticulum
57. Prostaglandin J2 => δ-12-Prostaglandin J2; spontaneous; in Endoplasmic Reticulum
58. δ-12-Prostaglandin J2 => 15-Deoxy-d-12,14-PGJ2; spontaneous; in Endoplasmic Reticulum
59. Prostaglandin D2 + NADPH => 11-Epi-PGF2a + NADP; catalyst: Aldo-keto reductase family 1 member C3 (AKR1C3); in Cytoplasm
60. Prostaglandin H2 => Prostaglandin F2a; catalyst: Prostamide/prostaglandin F synthase (PRXL2B); EC 1.11.1.20; in Cytoplasm

Regulation:
Inhibition (-): Suprofen [Endoplasmic Reticulum]; Prostaglandin G/H synthase 2 (PTGS2) [Endoplasmic Reticulum]; Suprofen inhibition of Prostaglandin G/H synthase 2
Inhibition (-): Suprofen [Endoplasmic Reticulum]; Suprofen inhibition of Prostaglandin G/H synthase 1; Prostaglandin G/H synthase 1 (PTGS1) [Endoplasmic Reticulum]

Linked pathways:
Suprofen inhibition of Prostaglandin G/H synthase 2; Suprofen inhibition of Prostaglandin G/H synthase 1

Proteins:
Cytochrome P450 4A11 (CYP4A11, Q02928); Aldo-keto reductase family 1 member C3 (AKR1C3, P42330); Leukotriene C4 synthase (LTC4S, Q16873); Glutathione peroxidase 1 (GPX1, P07203); Cytochrome P450 2U1 (CYP2U1, Q7Z449); Cytochrome P450 2E1 (CYP2E1, P05181); Cytochrome P450 2B6 (CYP2B6, P20813); Cytochrome P450 4F8 (CYP4F8, P98187); Cytochrome P450 2J2 (CYP2J2, P51589); Cytochrome P450 2C8 (CYP2C8, P10632); Prostaglandin-H2 D-isomerase (PTGDS, P41222); Thromboxane-A synthase (TBXAS1, P24557); Prostaglandin E synthase (PTGES, O14684); Carbonyl reductase [NADPH] 1 (CBR1, P16152); Cytosolic phospholipase A2 beta (PLA2G4B, P0C869); Prostacyclin synthase (PTGIS, Q16647); Bifunctional epoxide hydrolase 2 (EPHX2, P34913); Gamma-glutamyltranspeptidase 1 (GGT1, P19440); Leukotriene-B(4) omega-hydroxylase 2 (CYP4F3, Q08477); Leukotriene-B(4) omega-hydroxylase 1 (CYP4F2, P78329); Leukotriene A-4 hydrolase (LTA4H, P09960); Prostamide/prostaglandin F synthase (PRXL2B, Q8TBF2); Arachidonate 15-lipoxygenase (ALOX15, P16050); Arachidonate 12-lipoxygenase, 12S-type (ALOX12, P18054); Arachidonate 15-lipoxygenase B (ALOX15B, O15296); Prostaglandin G/H synthase 1 (PTGS1, P23219); Prostaglandin G/H synthase 2 (PTGS2, P35354); Arachidonate 5-lipoxygenase (ALOX5, P09917); Arachidonate 12-lipoxygenase, 12R-type (ALOX12B, O75342)

Metabolites:
11,12,15-THETA; 11,12-DiHETrE; 11,12-Epoxyeicosatrienoic acid; 11,14,15-THETA; 11-Dehydro-thromboxane B2; 11-Epi-PGF2a; 11H-14,15-EETA; 12(R)-HETE; 12(R)-HPETE; 12(S)-HETE; 12(S)-HPETE; 12-KETE; 12-Keto-leukotriene B4; 14,15-DiHETrE; 14,15-Epoxy-5,8,11-eicosatrienoic acid; 15(S)-HETE; 15(S)-HPETE; 15-Deoxy-d-12,14-PGJ2; 15H-11,12-EETA; 16(R)-HETE; 19(S)-HETE; 2,3-Dinor-8iso prostaglandin F1α; 2,3-Dinor-8iso prostaglandin F2α; 20-Carboxy-leukotriene B4; 20-Hydroxy-leukotriene B4; 20-Hydroxyeicosatetraenoic acid; 5,6-DHET; 5,6-Epoxy-8,11,14-eicosatrienoic acid; 5,6-Epoxytetraene; 5-HETE; 5-HPETE; 5-KETE; 6-Keto-prostaglandin F1a; 6-Ketoprostaglandin E1; 8(S)-HPETE; 8,9-DiHETrE; 8,9-Epoxyeicosatrienoic acid; 8-HETE; 8-Isoprostane; Arachidonic acid; Glutathione; L-Glutamic acid; Leukotriene A4; Leukotriene B4; Leukotriene C4; Leukotriene D4; LysoPC(14:0/0:0); NADP; NADPH; Oxidized glutathione; Oxygen; PC(14:0/20:4(5Z,8Z,11Z,14Z)); Prostaglandin A2; Prostaglandin B2; Prostaglandin D2; Prostaglandin E2; Prostaglandin F2a; Prostaglandin G2; Prostaglandin H2; Prostaglandin I2; Prostaglandin J2; Prostaglandin-c2; Suprofen; Thromboxane A2; Thromboxane B2; Water; δ-12-Prostaglandin J2

Summary:
Suprofen (also named Profenal and Maldocil) is a nonsteroidal anti-inflammatory drug (NSAID). It can be used to relieve pain (analgesic) and reduce fever (antipyretic). Suprofen is also a type of ophthalmic anti-inflammatory medicines which may be used to help prevent eye constrict for pupil during surgery. Suprofen can block prostaglandin synthesis by the action of inhibition of prostaglandin G/H synthase 1 and 2. Prostaglandin G/H synthase 1 and 2 catalyze the arachidonic acid to prostaglandin G2, and also catalyze prostaglandin G2 to prostaglandin H2 in the metabolism pathway. Since prostaglandin is the messenger molecules in the process of inflammation; hence, inhibition of prostaglandin synthesis can reduce the pain and inflammation (e.g. in the eyes).

References:
PMID 8181472, PMID 8473346, PMID 1380156, PMID 2512924, PMID 1907252, PMID 1734857, PMID 10492403, PMID 10860554, PMID 10833273, PMID 3654641, PMID 2821541, PMID 7628486, PMID 8052639, PMID 7937884, PMID 8626689, PMID 2904146, PMID 2907498, PMID 2563599, PMID 10220143, PMID 12496980, PMID 3658677, PMID 8185632

Pathway: Suprofen Action Pathway (SMP0000101, PW000258)